Pathway figure: Reactive nitrogen species (RNS) modify several enzymes in the glycolytic pathway
Paper: Selective Vulnerability of Synaptic Signaling and Metabolism to Nitrosative Stress. Alexander A. Mongin, et al. Antioxid Redox Signal. 2012 Oct 1;17(7):992-1012. PMC3411350, F2

Caption: Reactive nitrogen species (RNS) modify several enzymes in the glycolytic pathway. This diagram shows the metabolism of carbohydrates in glycolysis and summarizes existing knowledge on RNS-driven modifications in glycolytic proteins. Relevant enzymes are highlighted. Glyceraldehyde-3-phosphate dehydrogenase (GAPDH) is the most sensitive protein. Modifications that have been linked to the inhibition of enzymatic activities are indicated by number within a circle. When reported chemical alterations have not been linked to changes in enzymatic activities, they are represented by an underlined number. See text for details and references. (To see this illustration in color, the reader is referred to the web version of this article at www.liebertonline.com/ars).
